5-hydroxy-7-methoxyflavone
Homo sapiens, Comparative Toxicogenomics Database, MeSH C574159

Effects on cell and tissue processes:
- 5-hydroxy-7-methoxyflavone results in increased fat cell differentiation, in 3T3-L1 Cells (PMID 28854906)
- [INS protein co-treated with 5-hydroxy-7-methoxyflavone] results in increased fat cell differentiation, in 3T3-L1 Cells (PMID 28854906)
